Target: Plasmodium falciparum isoleucyl-tRNA synthetase
Class: protein
Family: Aminoacyl-tRNA synthetases

Ligands:
- Approved drug: mupirocin (pIC50 7.2; plasmodium falciparum 3d7; PMID 21205898)